# TBK1
Organism: Homo sapiens

Complexes listed under this subunit:
1. IKBKE, TBK1 [KEGG-MEDICUS]
2. OPTN x2, TBK1 x2 [PDB; PDB:5eoa, PDB:5eof]
3. TBK1 x2 [PDB; PDB:4efo, PDB:4euu, PDB:4eut]
4. TMEM173-TBK1 complex: STING1 x2, TBK1 x2 [CORUM, PDB; PMID 29547894; PDB:6o8b]
5. STING-TRAF3-TBK1 complex: TRAF3, STING1, TBK1 [ComplexPortal; PMID 24622840, 14755292; PDB:6o8b]
6. TBK1-IKKepsilon-TANK complex: IKBKE, TANK, TBK1 [ComplexPortal; PMID 14755292, 17142768, 21931631, 23395801]
7. TBK1-IKKepsilon-SINTBAD complex: TBKBP1, IKBKE, TBK1 [ComplexPortal; PMID 14755292, 17142768, 21931631, 23395801]